Organism: Homo sapiens

Complexes listed under this subunit:
1. [this subunit] x2 [PDB; PDB:5gvc]

Subunit: TOP3B